Organism: Streptococcus pneumoniae serotype 2 (strain D39 / NCTC 7466)

Sub-pathway: L-seryl-tRNA(Sec) from L-serine and tRNA(Sec)
Step 1 of 1: Serine--tRNA ligase, gene serS (SPD_0375), UniProt Q04M63, EC 6.1.1.11
  tRNA(Ser) + L-serine + ATP = L-seryl-tRNA(Ser) + AMP + diphosphate + H(+) [RHEA:12292]
  tRNA(Sec) + L-serine + ATP = L-seryl-tRNA(Sec) + AMP + diphosphate + H(+) [RHEA:42580]
  Location: Cytoplasm
  Function: Catalyzes the attachment of serine to tRNA(Ser). Is also able to aminoacylate tRNA(Sec) with serine, to form the misacylated tRNA L-seryl-tRNA(Sec), which will be further converted into selenocysteinyl-tRNA(Sec).
  Evidence for the pathway: by sequence model

Pathway: selenocysteinyl-tRNA(Sec) biosynthesis (aminoacyl-trna biosynthesis) in Streptococcus pneumoniae serotype 2 (strain D39 / NCTC 7466).
